MAPK1: innate immunity interactions
Curated in InnateDB. Organism: Homo sapiens.

- Complex of 3 interactors (physical association). anti bait coimmunoprecipitation, Burkitt lymphoma cell line, PMID 11866440
- Complex of 3 interactors (physical association). anti bait coimmunoprecipitation, PMID 12058067
- Complex of 3 interactors (physical association). anti bait coimmunoprecipitation, hepatoma cell line, PMID 11409918
- Complex of 3 interactors (physical association). anti tag coimmunoprecipitation, embryonic kidney cell line, PMID 12975377
- Complex of 4 interactors (physical association). anti bait coimmunoprecipitation, hepatoma cell line, PMID 11409918
- Complex of 4 interactors (physical association). anti tag coimmunoprecipitation, fibroblast, kidney, PMID 11226259
- FHL2 interacts with MAPK1 (physical association). pull down, PMID 14729955; affinity chromatography technology, PMID 14729955
- MAP3K1 interacts with MAPK1 (physical association). anti bait coimmunoprecipitation, embryonic kidney cell line, PMID 10969079; affinity chromatography technology, PMID 10969079
- MAPK1 interacts with ADAM15 (physical association). pull down, epithelial cell, breast adenocarcinoma cell line, PMID 18296648; affinity chromatography technology, PMID 18296648
- MAPK1 interacts with ADAM17 (physical association). anti bait coimmunoprecipitation, PMID 12058067; affinity chromatography technology, PMID 12058067
- MAPK1 interacts with Adam17 (physical association). pull down, PMID 12058067
- MAPK1 interacts with BCL2 (physical association). anti bait coimmunoprecipitation, PMID 15225643
- MAPK1 interacts with DAPK1 (physical association). two hybrid, PMID 15616583; anti bait coimmunoprecipitation, embryonic kidney cell line, PMID 15616583; pull down, embryonic kidney cell line, PMID 15616583; anti tag coimmunoprecipitation, embryonic kidney cell line, PMID 15616583; protein kinase assay, PMID 15616583; affinity chromatography technology, PMID 15616583
- MAPK1 interacts with DAPK1 (physical association; MAPK1 as enzyme, DAPK1 as enzyme target). two hybrid, PMID 15616583; anti bait coimmunoprecipitation, embryonic kidney cell line, PMID 15616583; pull down, embryonic kidney cell line, PMID 15616583; anti tag coimmunoprecipitation, embryonic kidney cell line, PMID 15616583; protein kinase assay, PMID 15616583; affinity chromatography technology, PMID 15616583
- MAPK1 interacts with DUSP1 (physical association). two hybrid, PMID 11278799; affinity chromatography technology, PMID 11278799; affinity chromatography technology, PMID 18519678
- MAPK1 interacts with DUSP16 (physical association). anti tag coimmunoprecipitation, PMID 11489891; affinity chromatography technology, PMID 11489891
- MAPK1 interacts with EGR1 (physical association; MAPK1 dna). chromatin immunoprecipitation array, monocyte, peripheral blood, PMID 19374776; chromatin immunoprecipitation assay, lymphocyte, chronic myeloid leukemia cell line, PMID 20690147
- MAPK1 interacts with FHL1 (physical association). pull down, PMID 14729955
- MAPK1 interacts with FHL3 (physical association). pull down, PMID 14729955
- MAPK1 interacts with IER3 (physical association). pull down, megakaryocytic leukemia cell line, PMID 12356731
- MAPK1 interacts with IL4 (physical association; IL4 dna). chromatin immunoprecipitation assay, CD4-positive, alpha-beta T cell, umbilical cord, PMID 21989417
- MAPK1 interacts with IL7R (physical association). anti bait coimmunoprecipitation, CD4-positive helper T cell, PMID 20167604
- MAPK1 interacts with ITGB6 (physical association). anti bait coimmunoprecipitation, epithelial cell, colonic adenocarcinoma cell line, PMID 11857080; affinity chromatography technology, PMID 11857080
- MAPK1 interacts with LAMTOR3 (physical association). pull down, PMID 11266467
- MAPK1 interacts with MAPK14 (physical association). anti tag coimmunoprecipitation, PMID 12697810; affinity chromatography technology, PMID 11157753; affinity chromatography technology, PMID 12697810
- MAPK1 interacts with NEK2 (physical association). pull down, PMID 15358203; affinity chromatography technology, PMID 15358203
- MAPK1 interacts with PEA15 (physical association). anti tag coimmunoprecipitation, PMID 17255949; two hybrid, PMID 11702783; affinity chromatography technology, PMID 17255949
- MAPK1 interacts with PTPN7 (physical association). pull down, lymphocyte, PMID 10206983; anti bait coimmunoprecipitation, lymphocyte, PMID 10206983; protein kinase assay, PMID 10206983; pull down, leukemia cell line, PMID 10702794; anti tag coimmunoprecipitation, leukemia cell line, PMID 10702794; affinity chromatography technology, PMID 10206983; affinity chromatography technology, PMID 10702794; anti tag coimmunoprecipitation, PMID 10415025; pull down, PMID 10415025; anti tag coimmunoprecipitation, PMID 12592337; proximity ligation assay, PMID 25241761
- MAPK1 interacts with PTPN7 (physical association; MAPK1 as enzyme, PTPN7 as enzyme target). pull down, lymphocyte, PMID 10206983; anti bait coimmunoprecipitation, lymphocyte, PMID 10206983; protein kinase assay, PMID 10206983; pull down, leukemia cell line, PMID 10702794; anti tag coimmunoprecipitation, leukemia cell line, PMID 10702794; affinity chromatography technology, PMID 10206983; affinity chromatography technology, PMID 10702794; anti tag coimmunoprecipitation, PMID 10415025; pull down, PMID 10415025; anti tag coimmunoprecipitation, PMID 12592337; proximity ligation assay, PMID 25241761
- MAPK1 interacts with RPS6KA1 (physical association). anti tag coimmunoprecipitation, embryonic kidney cell line, PMID 12832467; affinity chromatography technology, PMID 12832467; affinity chromatography technology, PMID 16039586; affinity chromatography technology, PMID 23455922
- MAPK1 interacts with RPS6KA2 (physical association). anti tag coimmunoprecipitation, embryonic kidney cell line, PMID 12832467; affinity chromatography technology, PMID 12832467; affinity chromatography technology, PMID 8939914; affinity chromatography technology, PMID 23602568
- MAPK1 interacts with RPS6KA3 (physical association). anti tag coimmunoprecipitation, embryonic kidney cell line, PMID 12832467; affinity chromatography technology, PMID 8939914; affinity chromatography technology, PMID 9915826; proximity ligation assay, PMID 25241761; affinity chromatography technology, PMID 23602568; affinity chromatography technology, PMID 12016217
- MAPK1 interacts with SMAD3 (physical association). tandem affinity purification, keratinocyte, keratinocyte cell line, PMID 18729074; affinity chromatography technology, PMID 18729074
- MAPK1 interacts with SNCA (physical association). anti bait coimmunoprecipitation, ovary cancer cell line, PMID 12121974; affinity chromatography technology, PMID 12121974
- MAPK1 interacts with SNCG (physical association). anti bait coimmunoprecipitation, ovary cancer cell line, PMID 12121974; affinity chromatography technology, PMID 12121974
- MAPK1 interacts with TNIP1 (physical association). two hybrid, PMID 12220502; anti bait coimmunoprecipitation, PMID 12220502; pull down, osteosarcoma cell line, PMID 12220502; affinity chromatography technology, PMID 12220502
- MAPK1 interacts with VAV1 (physical association). anti bait coimmunoprecipitation, B cell, plasmacytoma cell line, PMID 9013873; affinity chromatography technology, PMID 9013873; affinity chromatography technology, PMID 8900182
- MAPK1 physically interacts with ADAM17 (physical interaction). coimmunoprecipitation, PMID 12058067; pull down, PMID 12058067; enzymatic study, PMID 12058067
- MAPK1 physically interacts with AGTR1 (physical interaction). anti tag coimmunoprecipitation, fibroblast, kidney, PMID 11226259
- MAPK1 physically interacts with ARRB2 (physical interaction). anti tag coimmunoprecipitation, fibroblast, kidney, PMID 11226259
- MAPK1 physically interacts with Adam17 (physical interaction). pull down, PMID 12058067
- MAPK1 physically interacts with Cry1 (physical interaction). anti tag coimmunoprecipitation, epithelial cell, PMID 15298678
- MAPK1 physically interacts with Cry2 (physical interaction). anti tag coimmunoprecipitation, epithelial cell, PMID 15298678
- MAPK1 physically interacts with DUSP16 (physical interaction). anti tag coimmunoprecipitation, fibroblast, kidney, PMID 11489891; anti tag coimmunoprecipitation, fibroblast, kidney cell line, PMID 11359773
- MAPK1 physically interacts with HSF4 (physical interaction). anti tag coimmunoprecipitation, lung cancer cell, PMID 16581800; pull down, PMID 16581800
- MAPK1 physically interacts with IQGAP1 (physical interaction). coimmunoprecipitation, epithelial cell, ovary adenocarcinoma cell line, PMID 15655247
- MAPK1 physically interacts with PRKCE (physical interaction). coimmunoprecipitation, kidney cell line, PMID 11350735
- MAPK1 physically interacts with Pxn (physical interaction). anti tag coimmunoprecipitation, duct epithelial cell, PMID 15494312
- MAPK1 physically interacts with RAF1 (physical interaction; RAF1 as enzyme, MAPK1 as enzyme target). protein kinase assay, PMID 15849194; enzymatic study, PMID 15664191; enzymatic study, PMID 16093354; enzymatic study, PMID 19058874; unspecified method, PMID 15664191
- MAPK1 physically interacts with SQSTM1 (physical interaction). coimmunoprecipitation, kidney cell line, PMID 16517408; pull down, PMID 16517408
- MAPK1 physically interacts with STAT1 (physical interaction). coimmunoprecipitation, B cell, plasmacytoma cell line, PMID 7569900
- MAPK1 physically interacts with STAT3 (physical interaction). coimmunoprecipitation, erythroleukemia cell line, PMID 15979846
- MKNK2 interacts with MAPK1 (physical association). anti tag coimmunoprecipitation, embryonic kidney cell line, PMID 12897141; affinity chromatography technology, PMID 12897141
- Phosphorylation of ATP1A1 by MAPK1 (phosphorylation reaction; MAPK1 as enzyme, ATP1A1 as enzyme target). protein kinase assay, kidney, PMID 15069082
- Phosphorylation of CAPN2 by MAPK1 (phosphorylation reaction; MAPK1 as enzyme, CAPN2 as enzyme target). protein kinase assay, PMID 14993287
- Phosphorylation of Adam17 by MAPK1 (phosphorylation reaction; MAPK1 as enzyme, Adam17 as enzyme target). protein kinase assay, PMID 12058067
- Phosphorylation of Adam17 by MAPK1 (phosphorylation; Adam17 as enzyme target, MAPK1 as enzyme). protein kinase assay, PMID 12058067
- Phosphorylation of Gata4 by MAPK1 (phosphorylation reaction; MAPK1 as enzyme, Gata4 as enzyme target). in-gel kinase assay, PMID 11585926
- Phosphorylation of Bcl2 by MAPK1 (phosphorylation; MAPK1 as enzyme, Bcl2 as enzyme target). protein kinase assay, PMID 10677502
- Phosphorylation of RAF1 by MAPK1 (phosphorylation; MAPK1 as enzyme, RAF1 as enzyme target). in-gel kinase assay, PMID 15664191
- Phosphorylation of Rps6kb1 by MAPK1 (phosphorylation reaction; MAPK1 as enzyme, Rps6kb1 as enzyme target). protein kinase assay, epidermal cell, PMID 11279232
- Phosphorylation of MAPK1 by LCK (phosphorylation; LCK as enzyme, MAPK1 as enzyme target). protein kinase assay, Schwann cell, PMID 15967991
- Phosphorylation of KLF11 by MAPK1 (phosphorylation reaction; MAPK1 as enzyme, KLF11 as enzyme target). protein kinase assay, PMID 12006497
- Phosphorylation of KLF11 by MAPK1 (phosphorylation; MAPK1 as enzyme, KLF11 as enzyme target). protein kinase assay, epithelial cell, pancreas, PMID 15300592
- Phosphorylation of SREBF1 by MAPK1 (phosphorylation; MAPK1 as enzyme, SREBF1 as enzyme target). protein kinase assay, PMID 10627507
- Phosphorylation of KRT8 by MAPK1 (phosphorylation reaction; MAPK1 as enzyme, KRT8 as enzyme target). in-gel kinase assay, colon, PMID 11788583
- Phosphorylation of MYC by MAPK1 (phosphorylation reaction; MAPK1 as enzyme, MYC as enzyme target). protein kinase assay, PMID 7957875
- Phosphorylation of MYC by MAPK1 (phosphorylation; MAPK1 as enzyme, MYC as enzyme target). protein kinase assay, small cell lung cancer cell line, PMID 15210690
- Phosphorylation of HSF1 by MAPK1 (phosphorylation; MAPK1 as enzyme, HSF1 as enzyme target). protein kinase assay, PMID 10747973
- Phosphorylation of BCL2 by MAPK1 (phosphorylation reaction; MAPK1 as enzyme, BCL2 as enzyme target). experimental interaction detection, PMID 15225643; protein kinase assay, PMID 15225643
- Phosphorylation of DYRK1B by MAPK1 (phosphorylation reaction; MAPK1 as enzyme, DYRK1B as enzyme target). protein kinase assay, PMID 10910078
- Phosphorylation of MAP3K10 by MAPK1 (phosphorylation; MAPK1 as enzyme, MAP3K10 as enzyme target). in-gel kinase assay, fibroblast, kidney cell line, PMID 11278395
- Phosphorylation of ELK1 by MAPK1 (phosphorylation; ELK1 as enzyme target, MAPK1 as enzyme). protein kinase assay, PMID 16291755; protein kinase assay, PMID 15655247; protein kinase assay, Schwann cell, PMID 15967991
- Phosphorylation of ELK1 by MAPK1 (phosphorylation; MAPK1 as enzyme, ELK1 as enzyme target). protein kinase assay, PMID 16291755; protein kinase assay, PMID 15655247; protein kinase assay, Schwann cell, PMID 15967991
- Phosphorylation of GORASP2 by MAPK1 (phosphorylation; MAPK1 as enzyme, GORASP2 as enzyme target). protein kinase assay, PMID 11408587
- Phosphorylation of ATF2 by MAPK1 (phosphorylation; ATF2 as enzyme target, MAPK1 as enzyme). protein kinase assay, PMID 15192015
- Phosphorylation of HDAC4 by MAPK1 (phosphorylation reaction; MAPK1 as enzyme, HDAC4 as enzyme target). protein kinase assay, PMID 11114188
- Phosphorylation of CASP9 by MAPK1 (phosphorylation reaction; MAPK1 as enzyme, CASP9 as enzyme target). protein kinase assay, PMID 12792650
- Phosphorylation of NOXA1 by MAPK1 (phosphorylation reaction; MAPK1 as enzyme, NOXA1 as enzyme target). in-gel kinase assay, PMID 20110267
- Phosphorylation of SREBF2 by MAPK1 (phosphorylation; MAPK1 as enzyme, SREBF2 as enzyme target). protein kinase assay, PMID 14988395; protein kinase assay, PMID 10627507
- Phosphorylation of ESR1 by MAPK1 (phosphorylation; ESR1 as enzyme target, MAPK1 as enzyme). protein kinase assay, PMID 15655247
- SQSTM1 interacts with MAPK1 (physical association). anti bait coimmunoprecipitation, epithelial cell, cervical cancer cell line, PMID 18296712; affinity chromatography technology, PMID 20974803
- STAB2 interacts with MAPK1 (physical association). anti tag coimmunoprecipitation, epithelial cell, embryonic kidney cell line, PMID 18387958; affinity chromatography technology, PMID 18387958
- TP53 interacts with MAPK1 (physical association). anti bait coimmunoprecipitation, carcinoma cell line, PMID 10958792; affinity chromatography technology, PMID 10958792; affinity chromatography technology, PMID 21147777; proximity ligation assay, PMID 25241761; affinity chromatography technology, PMID 23443559
- TSC2 interacts with MAPK1 (physical association). coimmunoprecipitation, kidney cell line, PMID 15851026; affinity chromatography technology, PMID 15851026